3-(aminomethyl)indole + S-adenosyl-L-methionine = (1H-indol-3-yl)-N-methylmethanamine + S-adenosyl-L-homocysteine + H(+)
Rhea reaction RHEA:52268

Left side:
- 3-(aminomethyl)indole [indol-3-ylmethylamine(1+)]: CHEBI:136514; formula C9H11N2, charge 1; SMILES [NH3+]Cc1c[nH]c2ccccc12
- S-adenosyl-L-methionine [S-adenosyl-L-methionine zwitterion]: CHEBI:59789; formula C15H23N6O5S, charge 1; SMILES C[S+](CC[C@H]([NH3+])C(=O)[O-])C[C@H]1O[C@@H](n2cnc3c(N)ncnc32)[C@H](O)[C@@H]1O
Right side:
- (1H-indol-3-yl)-N-methylmethanamine [3-(methylaminomethyl)indole(1+)]: CHEBI:136515; formula C10H13N2, charge 1; SMILES C[NH2+]Cc1c[nH]c2ccccc12
- S-adenosyl-L-homocysteine [S-adenosyl-L-homocysteine zwitterion]: CHEBI:57856; formula C14H20N6O5S, charge 0; SMILES Nc1ncnc2c1ncn2[C@@H]1O[C@H](CSCC[C@H]([NH3+])C(=O)[O-])[C@@H](O)[C@H]1O
- H(+) [hydron]: CHEBI:15378; formula H, charge 1; SMILES [H+]
Reaction SMILES (left to right): [NH3+]CC1=CNC2=CC=CC=C12.C[S+](CC[C@H]([NH3+])C(=O)[O-])C[C@H]1O[C@@H](N2C=NC3=C2N=CN=C3N)[C@H](O)[C@@H]1O>>C[NH2+]CC1=CNC2=CC=CC=C12.NC1=NC=NC2=C1N=CN2[C@@H]1O[C@H](CSCC[C@H]([NH3+])C(=O)[O-])[C@@H](O)[C@H]1O.[H+]
Status: approved, chemically balanced.
Cross-references: MetaCyc RXN-8686; KEGG R11698
Comment: RHEA:52271 part of RHEA:52267

Literature: PMID:16664431, PMID:16930646
